# T-box(Trp) regulon

Organism: Clostridium bolteae ATCC BAA-613
Source: RegPrecise 3
Regulator type: RNA regulatory element
Size: 10 genes in 2 operons
Method: comparative genomics reconstruction; positions are relative to the first gene's start codon

Regulated operons:
- trpX-trpY-trpZ. Element: TTAAACCGTAGAGAA... at -370 (score 107.9). Genes: trpX (CLOBOL_01967): ABC transporter substrate-binding protein; trpY (CLOBOL_01968): ABC transporter integral membrane protein; trpZ (CLOBOL_01969): ABC transporter, ATP-binding protein.
- trpE-trpG-trpD-trpC-trpF-trpB-trpA. Element: TAAAAAACTGTTGAG... at -486 (score 68.9). Genes: trpE (CLOBOL_04492): Anthranilate synthase, aminase component (EC 4.1.3.27) # TrpAa; trpG (CLOBOL_04491): Anthranilate synthase, amidotransferase component (EC 4.1.3.27) @ Para-aminobenzoate synthase, amidotransferase component (EC 2.6.1.85) # TrpAb@PabAb; trpD (CLOBOL_04490): Anthranilate phosphoribosyltransferase (EC 2.4.2.18); trpC (CLOBOL_04489): Indole-3-glycerol phosphate synthase (EC 4.1.1.48); trpF (CLOBOL_04488): Phosphoribosylanthranilate isomerase (EC 5.3.1.24); trpB (CLOBOL_04487): Tryptophan synthase beta chain (EC 4.2.1.20); trpA (CLOBOL_04486): Tryptophan synthase alpha chain (EC 4.2.1.20).

Biological process: Amino acid metabolism
Effector: Trp-tRNA
Regulator family: RF00230
Regulog: T-box(Trp) - Clostridiaceae
